CTPS1 (CTP synthase)
Signalling relations curated in SPIKE. Organism: Homo sapiens.

- Upstream: MYC activates (+) CTPS1 by transcription regulation. MYC putative target genes [Zeller 2006, PMID 17093053]
- Interacts with: YWHAG (Y2H) [PMID 17145710]; YWHAZ [PMID 15161933]; YWHAB (Y2H) [PMID 17145710]; HLA-B (Y2H) [PMID 17145710]; HLA-C (Y2H) [PMID 17145710]; BCAR3 (Y2H) [PMID 17145710]; TRAF6 (Y2H) [PMID 17145710, 17353931]; FAM107A (Y2H) [PMID 17145710]; IKBKE (Y2H) [PMID 17145710]; CTBP2 (IP) [PMID 16713569]; PRKAB1 (Y2H) [PMID 17145710]